Quercetin (part 6 of 13)
Homo sapiens, Comparative Toxicogenomics Database, MeSH D011794

- Quercetin inhibits the reaction [Glucose results in increased expression of IL1B protein] (PMID 19557821, 23647015)
- Quercetin inhibits the reaction [IL1B protein results in decreased expression of NFKBIA protein] (PMID 22592909)
- Quercetin inhibits the reaction [IL1B protein results in increased abundance of Dinoprostone] (PMID 22592909)
- Quercetin inhibits the reaction [IL1B protein results in increased degradation of NFKBIA protein] (PMID 18982426)
- Quercetin inhibits the reaction [IL1B protein results in increased expression of IL1B mRNA] (PMID 21282043, 21282043)
- Quercetin inhibits the reaction [IL1B protein results in increased expression of IL6 mRNA] (PMID 21282043)
- Quercetin inhibits the reaction [IL1B protein results in increased expression of JUN mRNA] (PMID 18982426)
- Quercetin inhibits the reaction [IL1B protein results in increased expression of MMP13 mRNA] (PMID 21211511)
- Quercetin inhibits the reaction [IL1B protein results in increased expression of MMP13 protein] (PMID 21211511)
- Quercetin inhibits the reaction [IL1B protein results in increased expression of MMP1 mRNA] (PMID 22592909)
- Quercetin inhibits the reaction [IL1B protein results in increased expression of MMP1 protein] (PMID 22592909)
- Quercetin inhibits the reaction [IL1B protein results in increased expression of MMP2 protein] (PMID 22871832)
- Quercetin inhibits the reaction [IL1B protein results in increased expression of MMP3 mRNA] (PMID 22592909)
- Quercetin inhibits the reaction [IL1B protein results in increased expression of MMP3 protein] (PMID 22592909)
- Quercetin inhibits the reaction [IL1B protein results in increased expression of MMP9 protein] (PMID 22871832)
- Quercetin inhibits the reaction [IL1B protein results in increased expression of MUC5AC mRNA] (PMID 19367675)
- Quercetin inhibits the reaction [IL1B protein results in increased expression of PTGS2 mRNA] (PMID 22592909)
- Quercetin inhibits the reaction [IL1B protein results in increased expression of PTGS2 protein] (PMID 22592909)
- Quercetin inhibits the reaction [IL1B protein results in increased expression of RELA protein] (PMID 22592909)
- Quercetin inhibits the reaction [IL1B protein results in increased phosphorylation of MAPK1 protein] (PMID 19367675, 22592909)
- Quercetin inhibits the reaction [IL1B protein results in increased phosphorylation of MAPK3 protein] (PMID 19367675, 22592909)
- Quercetin inhibits the reaction [IL1B protein results in increased phosphorylation of MAPK8 protein] (PMID 22592909)
- Quercetin inhibits the reaction [IL1B protein results in increased phosphorylation of MAPK9 protein] (PMID 22592909)
- Quercetin inhibits the reaction [IL1B protein results in increased secretion of IL6 protein] (PMID 24134915)
- Quercetin inhibits the reaction [lipopolysaccharide, Escherichia coli O111 B4 results in increased secretion of IL1B protein] (PMID 18946510)
- Quercetin inhibits the reaction [Lipopolysaccharides results in increased secretion of IL1B protein] (PMID 34791735)
- Quercetin inhibits the reaction [nickel chloride results in increased expression of IL1B protein] (PMID 30016632)
- Quercetin inhibits the reaction [NLRP3 protein promotes the reaction [Lipopolysaccharides results in increased secretion of IL1B protein]] (PMID 34791735)
- Quercetin inhibits the reaction [S100B protein results in increased expression of IL1B mRNA] (PMID 17103373)
- Quercetin inhibits the reaction [[Tetradecanoylphorbol Acetate co-treated with Calcimycin] results in increased expression of IL1B mRNA] (PMID 17588137, 18958421)
- Quercetin inhibits the reaction [[Tetradecanoylphorbol Acetate co-treated with Calcimycin] results in increased secretion of IL1B protein] (PMID 17588137, 18958421)
- Quercetin promotes the reaction [Acetylcysteine inhibits the reaction [Lipopolysaccharides results in increased secretion of IL1B protein]] (PMID 34791735)
- Quercetin inhibits the reaction [[Tetradecanoylphorbol Acetate co-treated with Ionomycin] results in increased expression of IL2 mRNA] (PMID 19880376)
- Quercetin results in decreased expression of and results in decreased secretion of IL2 protein (PMID 19761891)
- Quercetin inhibits the reaction [Calcimycin results in increased expression of IL4 mRNA] (PMID 12789233)
- Quercetin inhibits the reaction [Calcimycin results in increased expression of IL5 mRNA] (PMID 12789233)
- [Vitamin E co-treated with Quercetin co-treated with kaempferol co-treated with 3,4-dihydroxyphenylethanol] results in decreased expression of IL5 mRNA (PMID 16797527)
- [bisphenol A co-treated with Quercetin metabolite] results in increased expression of IL6 mRNA (PMID 36982678)
- [bisphenol A co-treated with Quercetin] results in increased expression of IL6 mRNA (PMID 36982678)
- Quercetin inhibits the reaction [benzyloxycarbonylleucyl-leucyl-leucine aldehyde results in increased expression of IL6 mRNA] (PMID 11893605)
- Quercetin inhibits the reaction [benzyloxycarbonylleucyl-leucyl-leucine aldehyde results in increased expression of IL6 protein] (PMID 11893605)
- Quercetin inhibits the reaction [IL6 protein results in increased phosphorylation of IL6ST protein] (PMID 22394507)
- Quercetin inhibits the reaction [IL6 protein results in increased phosphorylation of JAK1 protein] (PMID 22394507)
- Quercetin inhibits the reaction [IL6 protein results in increased phosphorylation of RB1 protein] (PMID 22394507)
- Quercetin inhibits the reaction [IL6 protein results in increased phosphorylation of STAT3 protein] (PMID 22394507, 25830055)
- Quercetin inhibits the reaction [IL6 protein results in increased secretion of MMP2 protein] (PMID 22394507)
- Quercetin inhibits the reaction [lactacystin results in increased expression of IL6 mRNA] (PMID 11893605)
- Quercetin inhibits the reaction [lactacystin results in increased expression of IL6 protein] (PMID 11893605)
- Quercetin inhibits the reaction [lipopolysaccharide, E coli O55-B5 results in increased expression of IL6 mRNA] (PMID 21756928)
- Quercetin inhibits the reaction [Lipopolysaccharides results in increased expression of IL6 mRNA] (PMID 16426496)
- Quercetin inhibits the reaction [Lipopolysaccharides results in increased expression of IL6 protein] (PMID 16426496)
- Quercetin inhibits the reaction [Lipopolysaccharides results in increased secretion of IL6 protein] (PMID 16426496)
- Quercetin inhibits the reaction [nickel chloride results in increased expression of IL6 protein] (PMID 30016632)
- Quercetin inhibits the reaction [ochratoxin A results in increased expression of IL6 protein] (PMID 25532488)
- Quercetin inhibits the reaction [Palmitates results in increased secretion of IL6 protein] (PMID 23504962)
- Quercetin inhibits the reaction [[Tetradecanoylphorbol Acetate co-treated with Calcimycin] results in increased expression of IL6 mRNA] (PMID 17588137, 18958421)
- Quercetin inhibits the reaction [[Tetradecanoylphorbol Acetate co-treated with Calcimycin] results in increased secretion of IL6 protein] (PMID 17588137, 18958421)
- Quercetin inhibits the reaction [Tetradecanoylphorbol Acetate results in increased expression of IL6 mRNA] (PMID 20438634)
- Quercetin inhibits the reaction [Tetradecanoylphorbol Acetate results in increased secretion of IL6 protein] (PMID 20438634)
- Quercetin inhibits the reaction [TNF protein results in increased secretion of IL6 protein] (PMID 26066604)
- [Vitamin E co-treated with Quercetin co-treated with kaempferol co-treated with 3,4-dihydroxyphenylethanol] results in decreased expression of IL6 mRNA (PMID 16797527)
- INS protein results in increased susceptibility to Quercetin (PMID 28854906)
- Quercetin affects the reaction [[Fatty Acids co-treated with INS protein] affects the phosphorylation of IRS1 protein] (PMID 24648896)
- Quercetin inhibits the reaction [[Fatty Acids co-treated with INS protein] results in increased expression of SREBF1 mRNA] (PMID 24648896)
- Quercetin inhibits the reaction [[Fatty Acids co-treated with INS protein] results in increased expression of SREBF1 protein] (PMID 24648896)
- Quercetin inhibits the reaction [Glucose results in increased expression of INS protein] (PMID 16505238)
- Quercetin inhibits the reaction [Palmitates inhibits the reaction [INS protein results in increased chemical synthesis of Nitric Oxide]] (PMID 23504962)
- Quercetin inhibits the reaction [Palmitates inhibits the reaction [INS protein results in increased phosphorylation of IRS1 protein]] (PMID 23504962)
- Quercetin inhibits the reaction [Palmitates inhibits the reaction [INS protein results in increased phosphorylation of NOS3 protein]] (PMID 23504962)
- Quercetin inhibits the reaction [IQGAP1 protein binds to MAPK1 protein binds to MAPK3 protein] (PMID 24397597)
- Quercetin inhibits the reaction [Palmitates results in increased phosphorylation of IRS1 protein] (PMID 23504962)
- Quercetin inhibits the reaction [Tetradecanoylphorbol Acetate results in increased expression of ITGA2B protein] (PMID 20523355)
- Quercetin inhibits the reaction [lipopolysaccharide, E. coli O26-B6 results in increased expression of ITGAM protein] (PMID 16389571)
- Quercetin analog inhibits the reaction [[24-hydroxycholesterol co-treated with 27-hydroxycholesterol co-treated with cholest-5-en-3 beta,7 alpha-diol] results in increased expression of ITGB1 mRNA] (PMID 24802026)
- Quercetin analog inhibits the reaction [24-hydroxycholesterol results in increased expression of ITGB1 mRNA] (PMID 24802026)
- Quercetin analog inhibits the reaction [27-hydroxycholesterol results in increased expression of ITGB1 mRNA] (PMID 24802026)
- Quercetin analog inhibits the reaction [cholest-5-en-3 beta,7 alpha-diol results in increased expression of ITGB1 mRNA] (PMID 24802026)
- Quercetin inhibits the reaction [[24-hydroxycholesterol co-treated with 27-hydroxycholesterol co-treated with cholest-5-en-3 beta,7 alpha-diol] results in increased expression of ITGB1 mRNA] (PMID 24802026)
- Quercetin inhibits the reaction [24-hydroxycholesterol results in increased expression of ITGB1 mRNA] (PMID 24802026)
- Quercetin inhibits the reaction [S100B protein results in increased expression of ITGB2 mRNA] (PMID 17103373)
- Quercetin inhibits the reaction [Arachidonic Acid results in increased expression of ITGB3 protein] (PMID 23249183)
- Quercetin inhibits the reaction [Tetradecanoylphorbol Acetate results in increased expression of ITGB3 protein] (PMID 20523355)
- [Quercetin co-treated with dinitrophenyl-human serum albumin conjugate] results in decreased phosphorylation of ITPR1 protein (PMID 31672514)
- MIR22 inhibits the reaction [Quercetin inhibits the reaction [Lipopolysaccharides results in decreased phosphorylation of JAK1 protein]] (PMID 32329368)
- Quercetin inhibits the reaction [Lipopolysaccharides results in decreased phosphorylation of JAK1 protein] (PMID 32329368)
- [Quercetin analog co-treated with Gold analog] results in decreased phosphorylation of JAK2 protein (PMID 27470402)
- 2-(2-amino-3-methoxyphenyl)-4H-1-benzopyran-4-one inhibits the reaction [Quercetin affects the localization of JUN protein] (PMID 21165570)
- 2-(2-amino-3-methoxyphenyl)-4H-1-benzopyran-4-one inhibits the reaction [Quercetin results in increased phosphorylation of JUN protein] (PMID 14688022)
- pyrazolanthrone inhibits the reaction [Quercetin affects the localization of JUN protein] (PMID 21165570)
- pyrazolanthrone inhibits the reaction [[Quercetin co-treated with mibolerone] results in increased phosphorylation of JUN protein] (PMID 20148354)
- [Quercetin co-treated with mibolerone] promotes the reaction [SP1 protein binds to JUN protein] (PMID 20148354)
- [Quercetin co-treated with mibolerone] results in increased phosphorylation of JUN protein (PMID 20148354)
- Quercetin inhibits the reaction [Hydrogen Peroxide results in increased phosphorylation of JUN protein] (PMID 15795422, 18341430)
- Quercetin inhibits the reaction [Tetradecanoylphorbol Acetate results in increased expression of and results in increased phosphorylation of JUN protein] (PMID 18628248)
- Quercetin inhibits the reaction [Tetradecanoylphorbol Acetate results in increased expression of JUN mRNA] (PMID 10484327)
- Quercetin inhibits the reaction [Tetradecanoylphorbol Acetate results in increased phosphorylation of JUN protein] (PMID 10484327)
- Quercetin inhibits the reaction [TNF protein results in increased phosphorylation of JUN protein] (PMID 10484327)
- Quercetin results in decreased expression of and results in decreased phosphorylation of JUN protein (PMID 21308698, 23645742)
- U 0126 inhibits the reaction [Quercetin results in increased phosphorylation of JUN protein] (PMID 14688022)
- Quercetin inhibits the reaction [VEGFA protein results in increased phosphorylation of KDR protein] (PMID 23094058)
- Quercetin inhibits the reaction [tert-Butylhydroperoxide results in increased expression of KEAP1 protein] (PMID 27050144)
- Quercetin results in increased metabolism of and results in increased degradation of and results in decreased expression of KEAP1 protein (PMID 17462537)
- [Quercetin co-treated with Ascorbic Acid] results in increased expression of KIF23 mRNA (PMID 17639512)
- Quercetin inhibits the reaction [arctigenin results in decreased expression of KLK3 mRNA] (PMID 25380086)
- Quercetin inhibits the reaction [arctigenin results in decreased expression of KLK3 protein] (PMID 25380086)
- [bisphenol A co-treated with Quercetin metabolite] results in increased expression of KRAS mRNA (PMID 36982678)
- [bisphenol A co-treated with Quercetin] results in increased expression of KRAS mRNA (PMID 36982678)
- Quercetin inhibits the reaction [KRAS protein affects the activity of TP53 protein] (PMID 19424582)
- [Cisplatin co-treated with Quercetin] results in increased expression of LAMTOR3 mRNA (PMID 27514524)
- 2-(2-amino-3-methoxyphenyl)-4H-1-benzopyran-4-one inhibits the reaction [Quercetin results in increased expression of LDLR mRNA] (PMID 22388943)
- 2-(2-amino-3-methoxyphenyl)-4H-1-benzopyran-4-one inhibits the reaction [Quercetin results in increased expression of LDLR protein] (PMID 22388943)
- Cycloheximide inhibits the reaction [Quercetin results in increased expression of LDLR protein] (PMID 22388943)
- Puromycin inhibits the reaction [Quercetin results in increased expression of LDLR mRNA] (PMID 22388943)
- Puromycin inhibits the reaction [Quercetin results in increased expression of LDLR protein] (PMID 22388943)
- pyrazolanthrone inhibits the reaction [Quercetin results in increased expression of LDLR mRNA] (PMID 22388943)
- pyrazolanthrone inhibits the reaction [Quercetin results in increased expression of LDLR protein] (PMID 22388943)
- Quercetin inhibits the reaction [PLAUR protein results in increased expression of LEF1 protein] (PMID 22511755)
- [Quercetin co-treated with Ascorbic Acid] results in increased expression of LGALS1 mRNA (PMID 17639512)
- [Quercetin co-treated with dinitrophenyl-human serum albumin conjugate] results in decreased phosphorylation of LYN protein (PMID 31672514)
- Quercetin inhibits the reaction [5-(3-methylphenoxy)-2(1H)-pyrimidinone results in increased phosphorylation of LYN protein] (PMID 31672514)
- Quercetin results in decreased expression of and results in decreased phosphorylation of LYN protein (PMID 31672514)
- [parthenolide co-treated with artemisinin co-treated with Quercetin] inhibits the reaction [15-hydroxy-5,8,11,13-eicosatetraenoic acid results in increased secretion of LYZ protein] (PMID 23355332)
- Quercetin inhibits the reaction [15-hydroxy-5,8,11,13-eicosatetraenoic acid results in increased secretion of LYZ protein] (PMID 23355332)
- [Quercetin co-treated with Ascorbic Acid] results in increased expression of MAFF mRNA (PMID 17639512)
- [Quercetin co-treated with Ascorbic Acid] results in increased expression of MALT1 mRNA (PMID 17639512)
- 3-methyladenine inhibits the reaction [Quercetin results in increased cleavage of MAP1LC3B protein] (PMID 28251795)
- benzyloxycarbonyl-valyl-alanyl-aspartyl-fluoromethane inhibits the reaction [Quercetin results in increased cleavage of MAP1LC3B protein] (PMID 28251795)
- SIRT3 protein affects the reaction [Quercetin results in increased lipidation of MAP1LC3B protein] (PMID 40009568)
- [Cisplatin co-treated with Quercetin] results in increased expression of MAP2K1 mRNA (PMID 27514524)
- [Cisplatin co-treated with Quercetin] results in increased expression of MAP2K4 mRNA (PMID 27514524)
- [Cisplatin co-treated with Quercetin] results in increased expression of MAP3K4 mRNA (PMID 27514524)
- Acetylcysteine inhibits the reaction [Quercetin results in decreased phosphorylation of and results in increased activity of MAP3K5 protein] (PMID 20083342)
- Quercetin results in decreased phosphorylation of and results in increased activity of MAP3K5 protein (PMID 20083342)
- 2-(2-amino-3-methoxyphenyl)-4H-1-benzopyran-4-one inhibits the reaction [Quercetin results in increased expression of MAPK1 protein modified form] (PMID 24102669)
- 2-(2-amino-3-methoxyphenyl)-4H-1-benzopyran-4-one inhibits the reaction [Quercetin results in increased phosphorylation of MAPK1 protein] (PMID 14688022, 18377872, 21165570)
- 6-chloro-2,3,4,9-tetrahydro-1H-carbazole-1-carboxamide inhibits the reaction [Quercetin inhibits the reaction [Isoniazid results in decreased phosphorylation of MAPK1 protein]] (PMID 31332904)
- [Cisplatin co-treated with Quercetin] results in decreased phosphorylation of MAPK1 protein (PMID 27514524)
- [Quercetin co-treated with Arsenic Trioxide] results in increased phosphorylation of and results in increased activity of MAPK1 protein (PMID 18359480)
- [Quercetin co-treated with dinitrophenyl-human serum albumin conjugate] results in decreased phosphorylation of MAPK1 protein (PMID 31672514)
- Quercetin inhibits the reaction [Cholesterol, LDL metabolite results in increased phosphorylation of MAPK1 protein] (PMID 11414687)
- Quercetin inhibits the reaction [Glucose results in increased phosphorylation of MAPK1 protein] (PMID 19557821)
- Quercetin inhibits the reaction [Isoniazid results in decreased phosphorylation of MAPK1 protein] (PMID 31332904)
- Quercetin inhibits the reaction [Lipopolysaccharides results in increased phosphorylation of MAPK1 protein] (PMID 29740324)
- Quercetin inhibits the reaction [MAPK1 protein results in increased expression of MMP1 mRNA] (PMID 11414687)
- Quercetin inhibits the reaction [S100B protein results in increased expression of MAPK1 protein] (PMID 17103373)
- Quercetin inhibits the reaction [S100B protein results in increased phosphorylation of MAPK1 protein] (PMID 17103373)
- Quercetin inhibits the reaction [Tetradecanoylphorbol Acetate results in increased phosphorylation of MAPK1 protein] (PMID 18628248)
- Quercetin inhibits the reaction [TNF protein results in increased phosphorylation of and results in increased activity of MAPK1 protein] (PMID 12589822)
- Quercetin inhibits the reaction [TNF protein results in increased phosphorylation of MAPK1 protein] (PMID 22452660)
- Quercetin results in decreased expression of and results in decreased phosphorylation of MAPK1 protein (PMID 23645742)
- Quercetin results in decreased phosphorylation of and results in decreased activity of MAPK1 protein (PMID 10718847)
- Quercetin results in increased phosphorylation of and results in increased activity of MAPK1 protein (PMID 15090535, 18359480)
- U 0126 inhibits the reaction [Quercetin results in increased phosphorylation of MAPK1 protein] (PMID 14688022)
- 2-(2-amino-3-methoxyphenyl)-4H-1-benzopyran-4-one inhibits the reaction [Quercetin results in increased expression of MAPK3 protein modified form] (PMID 24102669)
- 2-(2-amino-3-methoxyphenyl)-4H-1-benzopyran-4-one inhibits the reaction [Quercetin results in increased phosphorylation of MAPK3 protein] (PMID 14688022, 18377872, 21165570)
- 6-chloro-2,3,4,9-tetrahydro-1H-carbazole-1-carboxamide inhibits the reaction [Quercetin inhibits the reaction [Isoniazid results in decreased phosphorylation of MAPK3 protein]] (PMID 31332904)
- [Cisplatin co-treated with Quercetin] results in decreased phosphorylation of MAPK3 protein (PMID 27514524)
- [Quercetin co-treated with Arsenic Trioxide] results in increased phosphorylation of and results in increased activity of MAPK3 protein (PMID 18359480)
- [Quercetin co-treated with dinitrophenyl-human serum albumin conjugate] results in decreased phosphorylation of MAPK3 protein (PMID 31672514)
- [Quercetin co-treated with Doxorubicin] results in increased phosphorylation of MAPK3 protein (PMID 16059641)
- Quercetin inhibits the reaction [Cholesterol, LDL metabolite results in increased phosphorylation of MAPK3 protein] (PMID 11414687)
- Quercetin inhibits the reaction [Glucose results in increased phosphorylation of MAPK3 protein] (PMID 19557821)
- Quercetin inhibits the reaction [Isoniazid results in decreased phosphorylation of MAPK3 protein] (PMID 31332904)
- Quercetin inhibits the reaction [MAPK3 protein results in increased expression of MMP1 mRNA] (PMID 11414687)
- Quercetin inhibits the reaction [S100B protein results in increased expression of MAPK3 protein] (PMID 17103373)
- Quercetin inhibits the reaction [S100B protein results in increased phosphorylation of MAPK3 protein] (PMID 17103373)
- Quercetin inhibits the reaction [Tetradecanoylphorbol Acetate results in increased phosphorylation of MAPK3 protein] (PMID 18628248)
- Quercetin inhibits the reaction [TNF protein results in increased phosphorylation of and results in increased activity of MAPK3 protein] (PMID 12589822)
- Quercetin inhibits the reaction [TNF protein results in increased phosphorylation of MAPK3 protein] (PMID 22452660)
- Quercetin results in decreased expression of and results in decreased phosphorylation of MAPK3 protein (PMID 23645742)
- Quercetin results in decreased phosphorylation of and results in decreased activity of MAPK3 protein (PMID 10718847)
- Quercetin results in increased phosphorylation of and results in increased activity of MAPK3 protein (PMID 15090535, 18359480)
- U 0126 inhibits the reaction [Quercetin results in increased phosphorylation of MAPK3 protein] (PMID 14688022)
- [Ellagic Acid co-treated with Quercetin] results in increased phosphorylation of MAPK8 protein (PMID 15735102)
- Quercetin inhibits the reaction [Hydrogen Peroxide results in increased phosphorylation of MAPK8 protein] (PMID 15795422)
- Quercetin inhibits the reaction [TNF protein results in increased phosphorylation of MAPK8 protein] (PMID 22452660)
- Quercetin results in decreased phosphorylation of and results in decreased activity of MAPK8 protein (PMID 10718847)
- [Cisplatin co-treated with Quercetin] results in increased expression of MAPK8IP2 mRNA (PMID 27514524)
- 2-(2-amino-3-methoxyphenyl)-4H-1-benzopyran-4-one inhibits the reaction [Quercetin results in increased phosphorylation of MAPK9 protein] (PMID 14688022)
- [Ellagic Acid co-treated with Quercetin] results in increased phosphorylation of MAPK9 protein (PMID 15735102)
- Quercetin inhibits the reaction [Hydrogen Peroxide results in increased phosphorylation of MAPK9 protein] (PMID 15795422)
- Quercetin inhibits the reaction [TNF protein results in increased phosphorylation of MAPK9 protein] (PMID 22452660)
- U 0126 inhibits the reaction [Quercetin results in increased phosphorylation of MAPK9 protein] (PMID 14688022)
- benzyloxycarbonylleucyl-leucyl-leucine aldehyde inhibits the reaction [Quercetin results in decreased expression of MCL1 protein] (PMID 21750559, 21933852, 23353698)
- MCL1 protein results in decreased susceptibility to Quercetin (PMID 21138867)
- Quercetin inhibits the reaction [TNFSF10 protein results in increased expression of MCL1 protein] (PMID 21933852)
- Quercetin promotes the reaction [Dactinomycin results in decreased expression of MCL1 mRNA] (PMID 21750559)
- Quercetin results in decreased expression of and results in decreased stability of MCL1 mRNA (PMID 21750559)
- Quercetin results in decreased expression of and results in increased ubiquitination of MCL1 protein (PMID 21933852)
- [Quercetin co-treated with Ascorbic Acid] results in increased expression of MCM4 mRNA (PMID 17639512)
- Quercetin inhibits the reaction [Glucose results in increased expression of MCP1 mRNA] (PMID 20542118)
- Quercetin results in decreased phosphorylation of and results in decreased expression of MDM2 protein (PMID 17973296)
- [Quercetin co-treated with Ascorbic Acid] results in decreased expression of MEP1A mRNA (PMID 17639512)
- Palmitic Acid inhibits the reaction [Quercetin results in decreased expression of MET protein] (PMID 25971889)
- Quercetin inhibits the reaction [bis(sulfosuccinimidyl)suberate promotes the reaction [MET protein binds to MET protein]] (PMID 25971889)
- arctigenin promotes the reaction [Quercetin results in decreased expression of MIR148A mRNA] (PMID 25380086)
- Quercetin promotes the reaction [arctigenin results in decreased expression of MIR148A mRNA] (PMID 25380086)
- arctigenin inhibits the reaction [Quercetin results in increased expression of MIR21 mRNA] (PMID 25380086)
- MIR21 mRNA inhibits the reaction [[Quercetin co-treated with hyperoside] results in increased expression of PDCD4 mRNA] (PMID 25354548)
- MIR21 mRNA inhibits the reaction [[Quercetin co-treated with hyperoside] results in increased expression of PDCD4 protein] (PMID 25354548)
- MIR21 mRNA results in decreased susceptibility to [Quercetin co-treated with hyperoside] (PMID 25354548)
- [Quercetin co-treated with hyperoside] results in decreased expression of MIR21 mRNA (PMID 25354548)
- Quercetin inhibits the reaction [chromium hexavalent ion results in increased expression of MIR21 mRNA] (PMID 27344173, 28881718)
- MIR22 inhibits the reaction [Quercetin inhibits the reaction [Lipopolysaccharides results in decreased phosphorylation of STAT3 protein]] (PMID 32329368)
- MIR22 inhibits the reaction [Quercetin inhibits the reaction [Lipopolysaccharides results in increased expression of TP53 protein]] (PMID 32329368)
- Quercetin inhibits the reaction [Lipopolysaccharides results in increased expression of MIR22 mRNA] (PMID 32329368)
- MIR27A mRNA inhibits the reaction [[Quercetin co-treated with hyperoside] results in increased expression of ZBTB10 mRNA] (PMID 24173369)
- [Quercetin co-treated with hyperoside] inhibits the reaction [MIR27A mRNA results in decreased expression of ZBTB10 mRNA] (PMID 24173369)
- [Quercetin co-treated with hyperoside] inhibits the reaction [MIR27A mRNA results in increased expression of SP1 mRNA] (PMID 24173369)
- [Quercetin co-treated with hyperoside] results in decreased expression of MIR27A mRNA (PMID 24173369)
- [Resveratrol co-treated with Quercetin] results in decreased expression of MIR27A mRNA (PMID 23530649)
- MIR34A mRNA affects the reaction [Quercetin results in decreased expression of SIRT1 protein] (PMID 25896587)
- MIR34A mRNA affects the reaction [Quercetin results in increased acetylation of TP53 protein] (PMID 25896587)
- MIR34A mRNA affects the susceptibility to Quercetin (PMID 25896587)
- TP53 protein affects the reaction [Quercetin results in increased expression of MIR34A mRNA] (PMID 25896587)
- [Cisplatin co-treated with Quercetin] results in decreased expression of MKI67 protein (PMID 16082193)
- [Quercetin co-treated with Ascorbic Acid] results in increased expression of MKI67 mRNA (PMID 17639512)
- [Cisplatin co-treated with Quercetin] results in decreased expression of MKNK1 mRNA (PMID 27514524)
- Quercetin inhibits the reaction [Cholesterol, LDL metabolite results in increased expression of MMP1 mRNA] (PMID 11414687)
- Quercetin inhibits the reaction [Cholesterol, LDL metabolite results in increased expression of MMP1 protein] (PMID 11414687)
- Quercetin inhibits the reaction [TNF protein results in increased secretion of MMP1 protein] (PMID 39127184)
- Quercetin inhibits the reaction [Lipopolysaccharides results in increased expression of MMP13 protein] (PMID 34791735)
- Quercetin inhibits the reaction [NLRP3 protein promotes the reaction [Lipopolysaccharides results in increased expression of MMP13 protein]] (PMID 34791735)
- Quercetin inhibits the reaction [TNF protein results in increased expression of MMP13 mRNA] (PMID 21211511)
- Quercetin inhibits the reaction [TNF protein results in increased expression of MMP13 protein] (PMID 21211511)
- Quercetin promotes the reaction [Acetylcysteine inhibits the reaction [Lipopolysaccharides results in increased expression of MMP13 protein]] (PMID 34791735)
- Quercetin affects the activity of and affects the secretion of MMP2 protein (PMID 24001813)
- Quercetin affects the expression of and results in decreased secretion of MMP2 protein (PMID 22871832)
- Quercetin inhibits the reaction [Phosphatidic Acids results in increased activity of MMP2 protein] (PMID 21867678)
- Quercetin promotes the reaction [prolinedithiocarbamate results in decreased expression of MMP2 protein] (PMID 27279714)
- Quercetin promotes the reaction [TLR4 protein affects the expression of MMP2 protein] (PMID 27279714)
- Quercetin results in decreased expression of and results in decreased activity of MMP2 protein (PMID 23645742, 26408079)
- Tamoxifen affects the reaction [Quercetin affects the expression of MMP2 mRNA] (PMID 32530119)
- Quercetin inhibits the reaction [Lipopolysaccharides results in increased expression of MMP3 protein] (PMID 34791735)
- Quercetin inhibits the reaction [NLRP3 protein promotes the reaction [Lipopolysaccharides results in increased expression of MMP3 protein]] (PMID 34791735)
- Quercetin promotes the reaction [Acetylcysteine inhibits the reaction [Lipopolysaccharides results in increased expression of MMP3 protein]] (PMID 34791735)
- [Quercetin co-treated with Ascorbic Acid] results in increased expression of MMP7 mRNA (PMID 17639512)
